Compound: Akeboside Ste
KEGG compound C17548

## Properties
- Formula: C47H76O16
- Exact mass: 896.5133
- Mol weight: 897.09

## Cross-references
- PubChem: 96023893
- ChEBI: 81175
